Larocque2014 - Clostridium metabolic network reconstruction (BioModels MODEL1407050000): Pentose phosphate pathway
Organism: Clostridioides difficile 630
21 reactions.

- beta-D-glucose + ubiquinone-8 → ubiquinol-8 + D-glucono-1,5-lactone in the cytosol. D-glucose:ubiquinone oxidoreductase (EC 1.1.5.2), no gene assigned.
- ATP + D-gluconate → ADP + 6-phospho-D-gluconate in the cytosol. gluconokinase (EC 2.7.1.12), no gene assigned.
- 6-phospho-D-gluconate → H2O + 2-dehydro-3-deoxy-D-gluconate-6-phosphate in the cytosol. 6-phospho-D-gluconate hydro-lyase (EC 4.2.1.12), no gene assigned.
- 2-dehydro-3-deoxy-D-gluconate-6-phosphate → pyruvate + D-glyceraldehyde-3-phosphate in the cytosol. 2-dehydro-3-deoxy-phosphogluconate aldolase (EC 4.1.2.14), no gene assigned.
- NADP+ + 6-phospho-D-gluconate → CO2 + H+ + NADPH + D-ribulose-5-phosphate in the cytosol. 6-phospho-D-gluconate:NADP+ 2-oxidoreductase (EC 1.1.1.44), no gene assigned.
- D-ribulose-5-phosphate → D-ribose-5-phosphate in the cytosol. ribose-5-phosphate isomerase (EC 5.3.1.6), no gene assigned.
- ATP + D-ribose-5-phosphate → 5-phospho-alpha-D-ribose 1-diphosphate + AMP in the cytosol. ribose-phosphate diphosphokinase (EC 2.7.6.1), no gene assigned.
- D-xylulose-5-phosphate + D-ribose-5-phosphate → D-sedoheptulose-7-phosphate + D-glyceraldehyde-3-phosphate in the cytosol. transketolase (EC 2.2.1.1), no gene assigned.
- D-ribulose-5-phosphate → D-xylulose-5-phosphate in the cytosol. ribulose-phosphate 3-epimerase (EC 5.1.3.1), no gene assigned.
- D-xylulose-5-phosphate + D-erythrose-4-phosphate → D-fructose-6-phosphate + D-glyceraldehyde-3-phosphate in the cytosol. D-erythrose-4-phosphate:D-xylulose-5-phosphate glycolaldehyde transferase (EC 2.2.1.1), no gene assigned.
- phosphate + D-xylulose-5-phosphate → H2O + acetylphosphate + D-glyceraldehyde-3-phosphate in the cytosol. D-xylulose 5-phosphate D-glyceraldehyde-3-phosphate-lyase (EC 4.1.2.9), no gene assigned.
- acetyl-CoA + phosphate ⇌ coenzyme A + acetylphosphate in the cytosol. phosphate acetyltransferase (EC 2.3.1.8), no gene assigned.
- 2-deoxy-alpha-D-ribose 1-phosphate → 2-deoxy-D-ribose-5-phosphate in the cytosol. phosphopentomutase (EC 5.4.2.7), no gene assigned.
- 2-deoxy-D-ribose-5-phosphate → acetaldehyde + D-glyceraldehyde-3-phosphate in the cytosol. deoxyribose-phosphate aldolase (EC 4.1.2.4), no gene assigned.
- alpha-D-ribose-1-phosphate → D-ribose-5-phosphate in the cytosol. D-ribose 1,5-phosphomutase (EC 5.4.2.7), no gene assigned.
- ATP + 2-dehydro-3-deoxy-D-gluconate → ADP + 2-dehydro-3-deoxy-D-gluconate-6-phosphate in the cytosol. 2-dehydro-3-deoxygluconokinase (EC 2.7.1.45), no gene assigned.
- H2O + sedoheptulose 1,7-bisphosphate → phosphate + D-sedoheptulose-7-phosphate in the cytosol. sedoheptulose 1,7-bisphosphate 1-phosphohydrolase (EC 3.1.3.11), no gene assigned.
- ATP + D-glycerate → ADP + 2-phospho-D-glycerate in the cytosol. ATP:(D)-glycerate 2-phosphotransferase (EC 2.7.1.165), no gene assigned.
- ATP + deoxyribose → ADP + 2-deoxy-D-ribose-5-phosphate in the cytosol. deoxyribokinase (EC 2.7.1.15), no gene assigned.
- H2O + 6-phospho-D-glucono-1,5-lactone → 6-phospho-D-gluconate in the cytosol. 6-phosphogluconolactonase (EC 3.1.1.31), no gene assigned.
- ATP + D-ribose → ADP + D-ribose-5-phosphate in the cytosol. ribokinase (EC 2.7.1.15), no gene assigned.